# GFI1B
Type: protein
Organism: Homo sapiens
Identifier: Q5VTD9
Protein name: Zinc finger protein Gfi-1b

Curated causal relations that act on it:
- GATA1 (Erythroid transcription factor) increases the expression of GFI1B by transcriptional regulation (indirect).
  Evidence (PMID 19965638; Homo sapiens): HMGB2 binds to the GFI1B promoter in vivo and up-regulates its trans-activation most likely by enhancing the binding of Oct-1 and, to a lesser extent, of GATA-1 and NF-Y to the GFI1B promoter.
- HMGB2 (High mobility group protein B2) increases the expression of GFI1B by transcriptional regulation (indirect).
  Evidence (PMID 19965638; Homo sapiens): HMGB2 binds to the GFI1B promoter in vivo and up-regulates its trans-activation most likely by enhancing the binding of Oct-1 and, to a lesser extent, of GATA-1 and NF-Y to the GFI1B promoter.
- NFYA (Nuclear transcription factor Y subunit alpha) increases the expression of GFI1B by transcriptional regulation (indirect).
  Evidence (PMID 19965638; Homo sapiens): HMGB2 binds to the GFI1B promoter in vivo and up-regulates its trans-activation most likely by enhancing the binding of Oct-1 and, to a lesser extent, of GATA-1 and NF-Y to the GFI1B promoter.
- NFYB (Nuclear transcription factor Y subunit beta) increases the expression of GFI1B by transcriptional regulation (indirect).
  Evidence (PMID 19965638; Homo sapiens): HMGB2 binds to the GFI1B promoter in vivo and up-regulates its trans-activation most likely by enhancing the binding of Oct-1 and, to a lesser extent, of GATA-1 and NF-Y to the GFI1B promoter.
- NFYC (Nuclear transcription factor Y subunit gamma) increases the expression of GFI1B by transcriptional regulation (indirect).
  Evidence (PMID 19965638; Homo sapiens): HMGB2 binds to the GFI1B promoter in vivo and up-regulates its trans-activation most likely by enhancing the binding of Oct-1 and, to a lesser extent, of GATA-1 and NF-Y to the GFI1B promoter.
- POU2F1 (POU domain, class 2, transcription factor 1) increases the expression of GFI1B by transcriptional regulation (indirect).
  Evidence (PMID 19965638; Homo sapiens): HMGB2 binds to the GFI1B promoter in vivo and up-regulates its trans-activation most likely by enhancing the binding of Oct-1 and, to a lesser extent, of GATA-1 and NF-Y to the GFI1B promoter.